Type: protein
Organism: Homo sapiens

Targets:
[this protein] stabilizes GADD45A by post transcriptional regulation (indirect). PMID 17174306
[this protein] stabilizes HEXIM1 by post transcriptional regulation (indirect). PMID 17174306
[this protein] stabilizes HOXA2 by post transcriptional regulation (indirect). PMID 17174306
[this protein] stabilizes IER3 by post transcriptional regulation (indirect). PMID 17174306
[this protein] stabilizes NHLH2 by post transcriptional regulation (indirect). PMID 17174306
[this protein] stabilizes TNF by post transcriptional regulation. PMID 17174306
[this protein] stabilizes ZFY by post transcriptional regulation (indirect). PMID 17174306

Regulator: HNRNPU
Identifier: Q00839
Protein name: Heterogeneous nuclear ribonucleoprotein U